MNXR195992: acetylacetone:oxygen oxidoreductase

Reaction: Acetylacetone + O2 = H(+) + acetate + methylglyoxal
Mass and charge balanced.
Compounds:
- Acetylacetone (MNXM1364485; seedM:cpd11181), C5H8O2, charge 0, SMILES CC(=O)C=C(C)O
- O2 (MNXM735438; chebi:15379), O2, charge 0, SMILES O=O
- H(+) (MNXM1; mnx:PROTON), H, charge 1, SMILES [H+]
- acetate (MNXM26; chebi:30089), C2H3O2, charge -1, SMILES CC(=O)[O-]
- methylglyoxal (MNXM310; chebi:17158), C3H4O2, charge 0, SMILES CC(=O)C=O
EC numbers: 1.13.11.50 (acetylacetone-cleaving enzyme)

The same reaction in each source database:
- ModelSEED rxn04964 (acetylacetone:oxygen oxidoreductase; Dke1; R07183; acetylacetone dioxygenase; acetylacetone-cleaving enzyme; diketone cleaving dioxygenase; diketone cleaving enzyme): O2 + Acetylacetone = Acetate + H+ + 2-Oxopropanal
